Pathway: CMP-3-deoxy-D-manno-octulosonate biosynthesis
Organism: Bradyrhizobium sp. (strain BTAi1 / ATCC BAA-1182)

Class: Nucleotide-sugar biosynthesis

Sub-pathway: CMP-3-deoxy-D-manno-octulosonate from 3-deoxy-D-manno-octulosonate and CTP
Step 1 of 1: 3-deoxy-manno-octulosonate cytidylyltransferase, gene kdsB (BBta_7057), UniProt A5ERZ6, EC 2.7.7.38
  3-deoxy-alpha-D-manno-oct-2-ulosonate + CTP = CMP-3-deoxy-beta-D-manno-octulosonate + diphosphate [RHEA:23448]
  Location: Cytoplasm
  Evidence for the pathway: by sequence model
